One subsystem of Torres2019 - Contextualized P. pastoris GSMM under glucose growth and various oxygenation levels (BioModels MODEL1910040001), a genome-scale metabolic model of Komagataella pastoris: 31 reactions and 36 genes.

1. Glycolipid 1,6-alpha-D-mannosyltransferase, Golgi apparatus, EC 2.4.1.131
   GDP-D-mannose + beta-D-Mannosyldiacetylchitobiosyldiphosphodolichol -> GDP + H+ + alpha-D-mannosyl-beta-D-mannosyl-diacetylchitobiosyldiphosphodolichol  (Golgi Apparatus)
   Genes: COBRAProtein84 or COBRAProtein83 or COBRAProtein81 or COBRAProtein82

2. Glycolipid 1,3-alpha-D-mannosyltransferase, Golgi apparatus, EC 2.4.1.131
   GDP-D-mannose + alpha-D-mannosyl-beta-D-mannosyl-diacetylchitobiosyldiphosphodolichol -> GDP + H+ + (alpha-D-mannosyl)2-beta-D-mannosyl-diacetylchitobiosyldiphosphodolichol  (Golgi Apparatus)
   Genes: COBRAProtein84 or COBRAProtein83 or COBRAProtein81 or COBRAProtein82

3. Glycolipid 1,2-alpha-D-mannosyltransferase, Golgi apparatus, EC 2.4.1.131
   GDP-D-mannose + (alpha-D-mannosyl)2-beta-D-mannosyl-diacetylchitobiosyldiphosphodolichol -> GDP + H+ + (alpha-D-mannosyl)3-beta-D-mannosyl-diacetylchitodiphosphodolichol  (Golgi Apparatus)
   Genes: COBRAProtein84 or COBRAProtein83 or COBRAProtein81 or COBRAProtein82

4. Glycolipid 1,2-alpha-D-mannosyltransferase, Golgi apparatus, EC 2.4.1.131
   GDP-D-mannose + (alpha-D-mannosyl)3-beta-D-mannosyl-diacetylchitodiphosphodolichol -> GDP + H+ + (alpha-D-Mannosyl)4-beta-D-mannosyl-diacetylchitobiosyldiphosphodolichol  (Golgi Apparatus)
   Genes: COBRAProtein84 or COBRAProtein83 or COBRAProtein81 or COBRAProtein82

5. Dolichol kinase, EC 2.7.1.108
   CTP + Dolichol -> H+ + CDP + Dolichyl phosphate  (cytosol)
   Genes: COBRAProtein173

6. ALG7, EC 2.7.8.15
   UDP-N-acetyl-D-glucosamine + Dolichyl phosphate -> UMP + N-Acetyl-D-glucosaminyldiphosphodolichol  (cytosol)
   Genes: COBRAProtein395

7. ALG13-ALG14, EC 2.4.1.141
   UDP-N-acetyl-D-glucosamine + N-Acetyl-D-glucosaminyldiphosphodolichol -> H+ + UDP + N,N'-Chitobiosyldiphosphodolichol  (cytosol)
   Genes: COBRAProtein397 or COBRAProtein396

8. ALG1, EC 2.4.1.142
   GDP-D-mannose + N,N'-Chitobiosyldiphosphodolichol -> H+ + GDP + beta-D-Mannosyldiacetylchitobiosyldiphosphodolichol  (cytosol)
   Genes: COBRAProtein355

9. ALG2, EC 2.4.1.132
   GDP-D-mannose + beta-D-Mannosyldiacetylchitobiosyldiphosphodolichol -> H+ + GDP + alpha-D-mannosyl-beta-D-mannosyl-diacetylchitobiosyldiphosphodolichol  (cytosol)
   Genes: COBRAProtein394

10. ALG2, EC 2.4.1.132
   GDP-D-mannose + alpha-D-mannosyl-beta-D-mannosyl-diacetylchitobiosyldiphosphodolichol -> H+ + GDP + (alpha-D-mannosyl)2-beta-D-mannosyl-diacetylchitobiosyldiphosphodolichol  (cytosol)
   Genes: COBRAProtein394

11. ALG11, EC 2.4.1.131
   GDP-D-mannose + (alpha-D-mannosyl)2-beta-D-mannosyl-diacetylchitobiosyldiphosphodolichol -> H+ + GDP + (alpha-D-mannosyl)3-beta-D-mannosyl-diacetylchitodiphosphodolichol  (cytosol)
   Genes: COBRAProtein356

12. ALG11, EC 2.4.1.131
   GDP-D-mannose + (alpha-D-mannosyl)3-beta-D-mannosyl-diacetylchitodiphosphodolichol -> H+ + GDP + (alpha-D-Mannosyl)4-beta-D-mannosyl-diacetylchitobiosyldiphosphodolichol  (cytosol)
   Genes: COBRAProtein356

13. UDPglucose:dolichyl-phosphate beta-D-glucosyltransferase, EC 2.4.1.117
   UDP-glucose [cytosol] + Dolichyl phosphate [cytosol] -> UDP [cytosol] + Dolichyl beta-D-glucosyl phosphate [endoplasmic Reticulum]
   Genes: COBRAProtein494

14. ALG6, EC 2.4.1.267
   Dolichyl beta-D-glucosyl phosphate + (GlcNAc)2(Man)9(PP-Dol)1 -> Dolichyl phosphate + H+ + (Glc)1(GlcNAc)2(Man)9(PP-Dol)1  (endoplasmic Reticulum)
   Genes: COBRAProtein359

15. dolichyl-phosphate phosphohydrolase, EC 3.1.3.51
   H2O + Dolichyl phosphate -> Phosphate + Dolichol  (endoplasmic Reticulum)

16. ALG8, EC 2.4.1.265
   Dolichyl beta-D-glucosyl phosphate + (Glc)1(GlcNAc)2(Man)9(PP-Dol)1 -> Dolichyl phosphate + H+ + (Glc)2(GlcNAc)2(Man)9(PP-Dol)1  (endoplasmic Reticulum)
   Genes: COBRAProtein366

17. ALG10, EC 2.4.1.256
   Dolichyl beta-D-glucosyl phosphate + (Glc)2(GlcNAc)2(Man)9(PP-Dol)1 -> Dolichyl phosphate + H+ + (Glc)3(GlcNAc)2(Man)9(PP-Dol)1  (endoplasmic Reticulum)
   Genes: COBRAProtein357

18. STT, EC 2.4.1.119
   (Glc)3(GlcNAc)2(Man)9(PP-Dol)1 -> Dolichyl diphosphate + (Glc)3(GlcNAc)2(Man)9(Asn)1  (endoplasmic Reticulum)
   Genes: COBRAProtein379 and COBRAProtein380 and COBRAProtein378 and COBRAProtein381 and COBRAProtein382 and COBRAProtein383 and COBRAProtein384

19. Dolichyl-diphosphate phosphohydrolase, EC 3.6.1.43
   H2O + Dolichyl diphosphate -> Phosphate + Dolichyl phosphate + H+  (endoplasmic Reticulum)
   Genes: COBRAProtein507

20. mannosyl-oligosaccharide glucosidase, endoplasmic reticulum, EC 3.2.1.106
   H2O + (Glc)3(GlcNAc)2(Man)9(Asn)1 -> D-Glucose + (Glc)2(GlcNAc)2(Man)9(Asn)1  (endoplasmic Reticulum)
   Genes: COBRAProtein425

21. mannosyl-oligosaccharide glucosidase, endoplasmic reticulum, EC 3.2.1.84
   H2O + (Glc)2(GlcNAc)2(Man)9(Asn)1 -> D-Glucose + (Glc)1(GlcNAc)2(Man)9(Asn)1  (endoplasmic Reticulum)
   Genes: COBRAProtein426

22. mannosyl-oligosaccharide glucosidase, endoplasmic reticulum, EC 3.2.1.84
   H2O + (Glc)1(GlcNAc)2(Man)9(Asn)1 -> D-Glucose + (GlcNAc)2(Man)9(Asn)1  (endoplasmic Reticulum)
   Genes: COBRAProtein426

23. mannosyl-oligosaccharide 1,2-alpha-mannosidase, endoplasmic reticulum, EC 3.2.1.113
   H2O + (GlcNAc)2(Man)9(Asn)1 -> D-Mannose + G10694  (endoplasmic Reticulum)
   Genes: COBRAProtein430 or COBRAProtein431

24. Dolichyl-phosphate D-mannosyltransferase, EC 2.4.1.83
   GDP-D-mannose [cytosol] + Dolichyl phosphate [cytosol] -> GDP [cytosol] + Dolichyl phosphate D-mannose [endoplasmic Reticulum]
   Genes: COBRAProtein755

25. Dolichyl-phosphate-mannose--protein mannosyltransferase, endoplasmic reticular, EC 2.4.1.109
   Dolichyl phosphate D-mannose -> Dolichyl phosphate + H+ + Mannan  (endoplasmic Reticulum)
   Genes: COBRAProtein58 or COBRAProtein61 or COBRAProtein59

26. ALG3, EC 2.4.1.258
   Dolichyl phosphate D-mannose + (alpha-D-Mannosyl)4-beta-D-mannosyl-diacetylchitobiosyldiphosphodolichol -> Dolichyl phosphate + H+ + (GlcNAc)2(Man)6(PP-Dol)1  (endoplasmic Reticulum)
   Genes: COBRAProtein385

27. ALG9, EC 2.4.1.259
   Dolichyl phosphate D-mannose + (GlcNAc)2(Man)6(PP-Dol)1 -> Dolichyl phosphate + H+ + (GlcNAc)2(Man)7(PP-Dol)1  (endoplasmic Reticulum)
   Genes: COBRAProtein360

28. ALG12, EC 2.4.1.260
   Dolichyl phosphate D-mannose + (GlcNAc)2(Man)7(PP-Dol)1 -> Dolichyl phosphate + H+ + (GlcNAc)2(Man)8(PP-Dol)1  (endoplasmic Reticulum)
   Genes: COBRAProtein386

29. ALG9, EC 2.4.1.261
   Dolichyl phosphate D-mannose + (GlcNAc)2(Man)8(PP-Dol)1 -> Dolichyl phosphate + H+ + (GlcNAc)2(Man)9(PP-Dol)1  (endoplasmic Reticulum)
   Genes: COBRAProtein360

30. initiation-specific alpha-1,6-mannosyltransferase, EC 2.4.1.232
   GDP-D-mannose + G10694 -> GDP + H+ + (GlcNAc)2(Man)9(Asn)1  (Golgi Apparatus)
   Genes: COBRAProtein558

31. alpha-mannosidase, EC 3.2.1.24
   H2O + (GlcNAc)1(Man)3 <-> (GlcNAc)1(Man)2 + D-Mannose  (vacuole)
   Genes: COBRAProtein559

Subsystem: N-Glycan metabolism